ectoine hydroxylase
Rhea reaction RHEA:45740

Enzyme classification: EC 1.14.11.55, ectoine hydroxylase
Equation: L-ectoine + 2-oxoglutarate + O2 = 5-hydroxyectoine + succinate + CO2
Left side:
- L-ectoine [ectoine zwitterion]: CHEBI:58515; formula C6H10N2O2, charge 0; SMILES CC1=[NH+][C@H](C(=O)[O-])CCN1
- 2-oxoglutarate [2-oxoglutarate(2−)]: CHEBI:16810; formula C5H4O5, charge -2; SMILES O=C([O-])CCC(=O)C(=O)[O-]
- O2 [dioxygen]: CHEBI:15379; formula O2, charge 0; SMILES O=O
Right side:
- 5-hydroxyectoine [5-hydroxyectoine zwitterion]: CHEBI:85413; formula C6H10N2O3, charge 0; SMILES CC1=[NH+][C@H](C(=O)[O-])[C@@H](O)CN1
- succinate [succinate(2−)]: CHEBI:30031; formula C4H4O4, charge -2; SMILES O=C([O-])CCC(=O)[O-]
- CO2 [carbon dioxide]: CHEBI:16526; formula CO2, charge 0; SMILES O=C=O
Reaction SMILES (left to right): CC1=[NH+][C@H](C(=O)[O-])CCN1.O=C([O-])CCC(=O)C(=O)[O-].O=O>>CC1=[NH+][C@H](C(=O)[O-])[C@@H](O)CN1.O=C([O-])CCC(=O)[O-].O=C=O
Status: approved, chemically balanced.
Cross-references: MetaCyc RXN-18394; KEGG R08050

Enzymes curated in Swiss-Prot (10 proteins, 10 organisms):
- Halomonas elongata (strain ATCC 33173 / DSM 2581 / NBRC 15536 / NCIMB 2198 / 1H9): ectD, Ectoine dioxygenase (E1VA04; experimental; PMID:24714029)
- Sphingopyxis alaskensis (strain DSM 13593 / LMG 18877 / RB2256) (Sphingomonas alaskensis): ectD, Ectoine dioxygenase (Q1GNW5; experimental; PMID:24714029, PMID:25172507)
- Streptomyces coelicolor (strain ATCC BAA-471 / A3(2) / M145): ectD, Ectoine dioxygenase (Q93RV9; experimental; PMID:18849444)
- Stutzerimonas stutzeri (strain A1501) (Pseudomonas stutzeri): ectD, Ectoine dioxygenase (A4VFY4; experimental; PMID:24714029)
- Virgibacillus salexigens (Salibacillus salexigens): ectD, Ectoine dioxygenase (Q2TDY4; experimental; PMID:17636255, PMID:24714029)
- Bordetella bronchiseptica (strain ATCC BAA-588 / NCTC 13252 / RB50) (Alcaligenes bronchisepticus): ectD, Ectoine dioxygenase (Q7WHJ0; by similarity)
- Bordetella parapertussis (strain 12822 / ATCC BAA-587 / NCTC 13253): ectD, Ectoine dioxygenase (Q7W977; by similarity)
- Nocardia farcinica (strain IFM 10152): ectD, Ectoine dioxygenase (Q5YW75; by similarity)
- Streptomyces anulatus (Streptomyces chrysomallus): ectD, Ectoine dioxygenase (Q6QUY7; by similarity)
- Streptomyces avermitilis (strain ATCC 31267 / DSM 46492 / JCM 5070 / NBRC 14893 / NCIMB 12804 / NRRL 8165 / MA-4680): ectD, Ectoine dioxygenase (Q829L6; by similarity)

Literature: PMID:17636255, PMID:18849444, PMID:20498719
